MNAT1: pathway-derived functional interactions
Reactome functional interaction network. Organism: Homo sapiens.

MNAT1 acts on [activation] CBFB, GATA1, GATA2, GATA3, LDB1, LMO1, LMO2, RARA, RARG, RUNX1, TAL1, TCF12, TCF3.
MNAT1 acts on [catalysis, same complex, same reaction] CDK4.
MNAT1 acts on [catalysis, same complex, shared input] GTF2A1, GTF2A2, GTF2B, GTF2E1, GTF2E2, RPS27A, TAF1, TAF10, TAF11, TAF12, TAF13, TAF15, TAF1L, TAF2, TAF3, TAF4, TAF4B, TAF5, TAF6, TAF7, TAF9, TAF9B, TBP, UBA52, UBB, UBC.
MNAT1 acts on [catalysis] CCNA2, CCNB1, CCND1, CCND2, CCND3, CDK1, CDK2, CDK6, CDKN1A, CDKN1B.
MNAT1 acts on and is acted on by [catalysis, same complex, same reaction, shared input] CCNH.
MNAT1 acts on and is acted on by [catalysis, same complex, shared input] CDK7, ERCC2, ERCC3, GTF2F1, GTF2F2, GTF2H1, GTF2H2, GTF2H3, GTF2H4, GTF2H5, POLR2A, POLR2B, POLR2C, POLR2D, POLR2E, POLR2F, POLR2G, POLR2H, POLR2I, POLR2J, POLR2K, POLR2L.
MNAT1 is acted on by [activation, same complex, shared input] ELL.
MNAT1 is acted on by [activation] CBX3, H3-3A, H3C1, H3C15, H4C1.
MNAT1 is acted on by [catalysis, same complex, shared input] CTDP1.
MNAT1 is acted on by [catalysis] LIG1, LIG3, XRCC1.
MNAT1 is functionally linked, without direction, to [same complex, shared input] AFF4, AQR, CAVIN1, CCNK, CCNT1, CCNT2, CDC73, CDK12, CDK9, CETN2, CTR9, CUL4A, CUL4B, DDB1, DDB2, EAF1, EAF2, ELOA, ELOA2, ELOB, ELOC, ERCC1, ERCC4, ERCC5, ERCC6, ERCC8, ISY1, IWS1, LEO1, MLLT1, MLLT3, NELFA, NELFB, NELFCD, NELFE, PAF1, PARP1, PCNA, POLD1, POLD2, POLD3, POLD4, POLK, POLR1A, POLR1B, POLR1C, POLR1D, POLR1E, POLR1F, POLR1G, POLR1H, PPIE, PRPF19, RAD23B, RBX1, RFC1, RFC2, RFC3, RFC4, RFC5, RNGTT, RNMT, RPA1, RPA2, RPA3, RRN3, RTF1, SKIC8, SSRP1, SUPT16H, SUPT4H1, SUPT5H, SUPT6H, TAF1A, TAF1B, TAF1C, TAF1D, TCEA1, TTF1, UBTF, USP7, UVSSA, XAB2, XPA, XPC, ZNF830.
MNAT1 is functionally linked, without direction, to [same reaction] MAPK14, RASGRF1.
MNAT1 is functionally linked, without direction, to [shared input] COPS2, COPS3, COPS4, COPS5, COPS6, COPS7A, COPS7B, COPS8, GPS1, NCBP1, NCBP2.